NKX2-5: pathway-derived functional interactions
Reactome functional interaction network. Organism: Homo sapiens.

NKX2-5 is acted on by [activation, expression control, same complex, shared input] SMAD1, SMAD4.
NKX2-5 is acted on by [activation] BMP10, BMP2, BMP4, BMP5, MAP3K7, SMAD6, TGFBR2.
NKX2-5 is acted on by [expression control] CTBP2, SUZ12, TCF12.
NKX2-5 is functionally linked, without direction, to [same complex, shared input] ELSPBP1, FOXH1, FOXO4, GATA-4, GATA4, HAND1, HAND2, ISL1, LDB1, MEF2C, SMAD2, TBX20.
NKX2-5 is functionally linked, without direction, to [same complex] ATF2, HIPK1, HIPK2.
NKX2-5 is functionally linked, without direction, to [same reaction] BMP7, KAT2B, MESP1, SMAD5, TBX5, WWTR1.